FAD
KEGG compound C00016
Also called: Flavin adenine dinucleotide

Properties
Formula: C27H33N9O15P2
Exact mass: 785.1571
Mol weight: 785.55

Reactions
FAD + H2O <=> AMP + FMN (R00160, EC 3.6.1.18, 3.6.1.9)
ATP + FMN <=> Diphosphate + FAD (R00161, EC 2.7.7.2)
Succinate + FAD <=> FADH2 + Fumarate (R00408)
Sucrose + FAD <=> 3-Ketosucrose + FADH2 (R00807, EC 1.1.99.13)
sn-Glycerol 3-phosphate + FAD <=> Glycerone phosphate + FADH2 (R00848, EC 1.1.5.3)
Butanoyl-CoA + FAD <=> FADH2 + Crotonoyl-CoA (R01175, EC 1.3.3.6, 1.3.8.1)
(S)-Malate + FAD <=> Oxaloacetate + FADH2 (R01257, EC 1.1.5.4)
Palmitoyl-CoA + FAD <=> trans-Hexadec-2-enoyl-CoA + FADH2 (R01279, EC 1.3.3.6, 1.3.8.7)
D-Gluconic acid + FAD <=> 2-Keto-D-gluconic acid + FADH2 (R01741, EC 1.1.99.3)
L-Pipecolate + FAD <=> FADH2 + (S)-2,3,4,5-Tetrahydropyridine-2-carboxylate (R02205, EC 1.5.99.3)
Glutaryl-CoA + FAD <=> FADH2 + Crotonoyl-CoA + CO2 (R02487, EC 1.3.8.6)
D-Sorbitol + FAD <=> FADH2 + L-Sorbose (R02925, EC 1.1.99.21)
Sphinganine + FAD <=> FADH2 + Sphingosine (R02979, EC 1.3.99.-)
2-Hydroxyglutarate + FAD <=> 2-Oxoglutarate + FADH2 (R03534, EC 1.1.99.2)
5,10-Methylenetetrahydrofolate + tRNA containing uridine at position 54 + FADH2 <=> Tetrahydrofolate + tRNA containing ribothymidine at position 54 + FAD (R03704, EC 2.1.1.74)
Octanoyl-CoA + FAD <=> trans-Oct-2-enoyl-CoA + FADH2 (R03777, EC 1.3.3.6, 1.3.8.7)
Lauroyl-CoA + FAD <=> 2-trans-Dodecenoyl-CoA + FADH2 (R03857, EC 1.3.3.6, 1.3.8.7)
Chenodeoxycholate + FADH2 <=> Lithocholic acid + FAD + H2O (R03978)
Tetradecanoyl-CoA + FAD <=> trans-Tetradec-2-enoyl-CoA + FADH2 (R03990, EC 1.3.3.6, 1.3.8.7)
3-Dehydrosphinganine + FAD <=> 3-Ketosphingosine + FADH2 (R04092)
3-Methylbutanoyl-CoA + FAD <=> 3-Methylcrotonyl-CoA + FADH2 (R04095, EC 1.3.8.4, 1.3.8.7)
3alpha,7alpha-Dihydroxy-5beta-cholestanoyl-CoA + FAD <=> (24E)-3alpha,7alpha-Dihydroxy-5beta-cholest-24-enoyl-CoA + FADH2 (R04547, EC 1.3.99.-)
3alpha,7alpha,12alpha-Trihydroxy-5beta-cholestanoyl-CoA + FAD <=> (24E)-3alpha,7alpha,12alpha-Trihydroxy-5beta-cholest-24-enoyl-CoA + FADH2 (R04592, EC 1.3.99.-)
Hexanoyl-CoA + FAD <=> trans-Hex-2-enoyl-CoA + FADH2 (R04751, EC 1.3.3.6, 1.3.8.1)
Decanoyl-CoA + FAD <=> trans-Dec-2-enoyl-CoA + FADH2 (R04754, EC 1.3.3.6, 1.3.8.7)
2,5-Dichlorohydroquinone + FADH2 + Oxygen <=> 5-Chloro-2-hydroxy-p-benzoquinone + FAD + H2O + Cl- (R05446, EC 1.14.14.-)
2,4,5-Trichlorophenol + FADH2 + Oxygen <=> 2,5-Dichloro-p-benzoquinone + FAD + H2O + Cl- (R05447, EC 1.14.14.-)
2,4,6-Trichlorophenol + FADH2 + Oxygen <=> 2,6-Dichloro-p-benzoquinone + FAD + H2O + Cl- (R05449, EC 1.14.14.173, 1.14.14.-)
Styrene + FADH2 + Oxygen <=> (S)-2-Phenyloxirane + FAD + H2O (R05488, EC 1.14.14.11)
3-(2-Hydroxyphenyl)propanoate + ATP + CoA + FAD + NAD+ <=> Salicylate + AMP + Diphosphate + FADH2 + Acetyl-CoA + NADH + H+ (R05537)
Sucrose + FAD <=> 3-Ketosucrose + FADH2 (R06233, EC 1.1.99.13)
2-Naphthoic acid + FADH2 + Oxygen <=> 1-Hydroxy-2-naphthoate + FAD + H2O (R06902)
Adipyl-CoA + FAD <=> 5-Carboxy-2-pentenoyl-CoA + FADH2 (R06943, EC 1.3.99.-)
Deoxycholic acid + FAD + H2O <=> Cholic acid + FADH2 (R07220)
FAD <=> AMP + Riboflavin cyclic-4',5'-phosphate (R07636, EC 4.6.1.15)
4,4'-Diapophytoene + 3 FAD <=> 4,4'-Diaponeurosporene + 3 FADH2 (R07653, EC 1.3.8.2)
OPC8-CoA + FAD <=> trans-2-Enoyl-OPC8-CoA + FADH2 (R07888, EC 1.3.3.6)
OPC6-CoA + FAD <=> trans-2-Enoyl-OPC6-CoA + FADH2 (R07892, EC 1.3.3.6)
OPC4-CoA + FAD <=> trans-2-Enoyl-OPC4-CoA + FADH2 (R07896, EC 1.3.3.6)
5-Methylhex-4-enoyl-CoA + FAD <=> (2E)-5-Methylhexa-2,4-dienoyl-CoA + FADH2 (R08092, EC 1.3.99.-)
AMP + Sulfite + FAD <=> Adenylyl sulfate + FADH2 (R08553, EC 1.8.99.2)
Anthranilate + FADH2 + Oxygen <=> 3-Hydroxyanthranilate + FAD + H2O (R09517, EC 1.14.14.8)
FAD + NADPH + H+ <=> FADH2 + NADP+ (R09520, EC 1.5.1.30, 1.5.1.45)
L-Tryptophan + FADH2 + Cl- + Oxygen + H+ <=> 7-Chloro-L-tryptophan + FAD + 2 H2O (R09570, EC 1.14.19.9)
4,4'-Diapophytoene + 4 FAD <=> 4,4'-Diapolycopene + 4 FADH2 (R09690, EC 1.3.8.2)
4,4'-Diapophytoene + FAD <=> 4,4'-Diapophytofluene + FADH2 (R09719, EC 1.3.8.2)
4,4'-Diapophytofluene + FAD <=> 4,4'-Diapo-zeta-carotene + FADH2 (R09744, EC 1.3.8.2)
4,4'-Diapo-zeta-carotene + FAD <=> 4,4'-Diaponeurosporene + FADH2 (R09745, EC 1.3.8.2)
4,4'-Diaponeurosporene + FAD <=> 4,4'-Diapolycopene + FADH2 (R09746, EC 1.3.8.2)
FADH2 + NAD+ <=> FAD + NADH + H+ (R09748, EC 1.5.1.36, 1.5.1.37)
trans,octacis-Decaprenylphospho-beta-D-ribofuranose + FAD <=> trans,octacis-Decaprenylphospho-beta-D-erythro-pentofuranosid-2-ulose + FADH2 (R10112, EC 1.1.98.3)
L-Proline + FAD <=> (S)-1-Pyrroline-5-carboxylate + FADH2 (R10507, EC 1.5.-.-)
FAD + [Protein]-L-threonine <=> [Protein]-FMN-L-Threonine + AMP (R10613, EC 2.7.1.180)
(S)-3-Chloro-beta-tyrosyl-[pcp] + FADH2 + Oxygen <=> (S)-3-Chloro-4,5-dihydroxy-beta-phenylalanyl-[pcp] + FAD + H2O (R10731, EC 1.14.14.15)
Monodechloroaminopyrrolnitrin + FADH2 + Cl- + Oxygen + H+ <=> Aminopyrrolnitrin + FAD + 2 H2O (R11106, EC 1.14.19.-)
Gentamicin X2 + FAD <=> 6'-Oxogentamicin X2 + FADH2 (R11295)
Antibiotic G-418 + FAD <=> 6'-Oxo-G418 + FADH2 (R11296)
Resorcinol + FADH2 + Oxygen <=> Benzene-1,2,4-triol + FAD + H2O (R11348, EC 1.14.14.27)
(S)-beta-Tyrosyl-[pcp] + FADH2 + Cl- + Oxygen + H+ <=> (S)-3-Chloro-beta-tyrosyl-[pcp] + FAD + 2 H2O (R11368, EC 1.14.19.-)
(R)-2-Aza-beta-tyrosyl-[pcp] + FADH2 + Cl- + Oxygen + H+ <=> (R)-2-Aza-3-chloro-beta-tyrosyl-[pcp] + FAD + 2 H2O (R11393, EC 1.14.19.-)
Squalene + FAD + H2O <=> Hydroxysqualene + FADH2 (R11401, EC 1.17.8.1)
2-Methylpropanamine + FADH2 + Oxygen <=> N-(2-Methylpropanyl)hydroxylamine + FAD + H2O (R11403, EC 1.14.14.30)
Tetracycline + FADH2 + Cl- + Oxygen + H+ <=> Chlortetracycline + FAD + 2 H2O (R11478, EC 1.14.19.49)
Phenol + FADH2 + Oxygen <=> Catechol + FAD + H2O (R11653, EC 1.14.14.20)
2-Methyl-3-n-amyl-dihydropyrrole + FAD <=> 2-Methyl-3-n-amyl-pyrrole + FADH2 (R11661)
Pyrrole-2-carbonyl-[pcp] + FADH2 + Cl- + Oxygen <=> 5-Chloro-1H-pyrrole-2-carbonyl-[peptidyl-carrier protein] + FAD + 2 H2O (R12021, EC 1.14.19.56)
5-Chloro-1H-pyrrole-2-carbonyl-[peptidyl-carrier protein] + FADH2 + Cl- + Oxygen <=> 4,5-Dichloro-1H-pyrrole-2-carbonyl-[peptidyl-carrier protein] + FAD + 2 H2O (R12022, EC 1.14.19.56)
Pyrrole-2-carbonyl-[pcp] + 2 FADH2 + 2 Cl- + 2 Oxygen <=> 4,5-Dichloro-1H-pyrrole-2-carbonyl-[peptidyl-carrier protein] + 2 FAD + 4 H2O (R12023, EC 1.14.19.56)
Pyrrole-2-carbonyl-[pcp] + FADH2 + Bromide + Oxygen <=> 5-Bromo-1H-pyrrole-2-carbonyl-[peptidyl-carrier protein] + FAD + 2 H2O (R12027, EC 1.14.19.57)
5-Bromo-1H-pyrrole-2-carbonyl-[peptidyl-carrier protein] + FADH2 + Bromide + Oxygen <=> 4,5-Dibromo-1H-pyrrole-2-carbonyl-[peptidyl-carrier protein] + FAD + 2 H2O (R12028, EC 1.14.19.57)
4,5-Dibromo-1H-pyrrole-2-carbonyl-[peptidyl-carrier protein] + FADH2 + Bromide + Oxygen <=> 3,4,5-Tribromo-1H-pyrrole-2-carbonyl-[peptidyl-carrier protein] + FAD + 2 H2O (R12029, EC 1.14.19.57)
Pyrrole-2-carbonyl-[pcp] + 3 FADH2 + 3 Bromide + 3 Oxygen <=> 3,4,5-Tribromo-1H-pyrrole-2-carbonyl-[peptidyl-carrier protein] + 3 FAD + 6 H2O (R12030, EC 1.14.19.57)
L-Tryptophan + FADH2 + Cl- + Oxygen + H+ <=> 5-Chloro-L-tryptophan + FAD + 2 H2O (R12031, EC 1.14.19.58)
L-Tryptophan + FADH2 + Cl- + Oxygen + H+ <=> 6-Chloro-L-tryptophan + FAD + 2 H2O (R12032, EC 1.14.19.59)
D-Tryptophan + FADH2 + Cl- + Oxygen + H+ <=> 6-Chloro-D-tryptophan + FAD + 2 H2O (R12033, EC 1.14.19.59)
7-Chloro-L-tryptophan + FADH2 + Cl- + Oxygen + H+ <=> 6,7-Dichloro-L-tryptophan + FAD + 2 H2O (R12034, EC 1.14.19.60)
3,5,6-Trichloropyridin-2-ol + FADH2 + Oxygen <=> 3,6-Dichloropyridine-2,5-dione + Cl- + FAD + H2O (R12617, EC 1.14.14.172)
3,6-Dichloropyridine-2,5-diol + FADH2 + Oxygen <=> 6-Chloro-3-hydroxypyridine-2,5-dione + Cl- + FAD + H2O (R12618, EC 1.14.14.172)
6-Chloropyridine-2,3,5-triol + FADH2 + Oxygen <=> 3,6-Dihydroxypyridine-2,5-dione + Cl- + FAD + H2O (R12619, EC 1.14.14.172)
2,4,6-Trichlorophenol + FADH2 + Oxygen <=> 2-Chloro-6-hydroxy-1,4-benzoquinone + 2 Cl- + FAD (R13143, EC 1.14.14.173)
1'-Carboxy-chondrochloren A + FAD <=> Chondrochloren A + CO2 + FADH2 (R13351, EC 4.1.1.129)
1'-Carboxy-chondrochloren B + FAD <=> Chondrochloren B + CO2 + FADH2 (R13352, EC 4.1.1.129)

Pathways
Riboflavin metabolism (map00740)
Metabolic pathways (map01100)
Biosynthesis of secondary metabolites (map01110)
Biosynthesis of cofactors (map01240)
Vitamin digestion and absorption (map04977)

Modules
Riboflavin biosynthesis, plants and bacteria, GTP => riboflavin/FMN/FAD (M00125)
Riboflavin biosynthesis, fungi, GTP => riboflavin/FMN/FAD (M00911)

Classification
Compounds with biological roles > Vitamins and cofactors > Cofactors > Coenzymes

Comment
Same as: D00005

Cross-references
CAS: 146-14-5
PubChem: 3318
ChEBI: 16238
KNApSAcK: C00001500
PDB-CCD: FAD[PDBj] FAE[PDBj]
J-GLOBAL: J39.053D
